conserved hypothetical protein (PA1307); also called yafJ

Organism: Pseudomonas aeruginosa PAO1
Location: Cytoplasmic
General function: metabolic process